Porphyrin and Chlorophyll Metabolism in Clostridium ljungdahlii DSM 13528
Subsystem of iHN637, a genome-scale metabolic model of Clostridium ljungdahlii DSM 13528. It holds 3 reactions and 2 genes.

- N1-(5-Phospho-alpha-D-ribosyl)-5,6-dimethylbenzimidazole + H2O → Phosphate + N1-(alpha-D-ribosyl)-5,6-dimethylbenzimidazole in the cytosol. Alpha-ribazole 5-phosphate phosphatase (EC 3.1.3.73), encoded by CLJU_RS17500.
- Dihydrosirohydrochlorin + NAD+ → H+ + NADH + Sirohydrochlorin in the cytosol. Sirohydrochlorin dehydrogenase (NAD) (EC 1.3.1.76), encoded by CLJU_RS15765.
- Fe2+ + Sirohydrochlorin → 3 H+ + Siroheme in the cytosol. Sirohydrochlorin ferrochelatase (EC 4.99.1.4), encoded by CLJU_RS15765.